Reaction: Reduced glutathione + ABCB6 <-> Enzyme-ligand complex (SABIO-RK)

Homo sapiens: ABC-type heme transporter (EC 7.6.2.5), ABCB6 (Q9NP58). Source: Cryo-electron microscopy structure of human ABCB6 transporter (PMID 33007128).
  - ABCB6 + Reduced glutathione => Enzyme-ligand complex